# ent-cassa-12,15-diene 11-hydroxylase / oryzalexin D synthase
KEGG ortholog K16084
Symbol: CYP76M7_8
EC: 1.14.14.112, 1.14.14.123

Reactions catalysed
  ent-Cassa-12,15-diene + Oxygen + [Reduced NADPH---hemoprotein reductase] <=> ent-11beta-Hydroxycassa-12,15-diene + [Oxidized NADPH---hemoprotein reductase] + H2O (R09866)
  ent-Sandaracopimaradien-3beta-ol + [Reduced NADPH---hemoprotein reductase] + Oxygen <=> Oryzalexin D + [Oxidized NADPH---hemoprotein reductase] + H2O (R11658)

Pathways
  Diterpenoid biosynthesis (map00904)
  Biosynthesis of secondary metabolites (map01110)

Functional classification
  KEGG Orthology (KO) > Brite Hierarchies > Protein families: metabolism > Cytochrome P450
  Enzymes > 1. Oxidoreductases > 1.14  Acting on paired donors, with incorporation or reduction of molecular oxygen > 1.14.14  With reduced flavin or flavoprotein as one donor, and incorporation of one atom of oxygen into the other donor > 1.14.14.112  ent-cassa-12,15-diene 11-hydroxylase
  Enzymes > 1. Oxidoreductases > 1.14  Acting on paired donors, with incorporation or reduction of molecular oxygen > 1.14.14  With reduced flavin or flavoprotein as one donor, and incorporation of one atom of oxygen into the other donor > 1.14.14.123  oryzalexin D synthase
  Cytochrome P450 > Cytochrome P450, plant type > CYP76 family

Genes in model organisms
  Oryza sativa japonica (Japanese rice): CYP76M8, 4329723, CYP76M7, synthase

Cross-references
  GO: 0036202

References
  Wang Q et al. Characterization of CYP76M5-8 indicates metabolic plasticity within a plant biosynthetic gene cluster. J Biol Chem 287:6159-68 (2012) PMID:22215681 [CYP76M7 CYP76M8]
  Wu Y et al. Picking sides: distinct roles for CYP76M6 and CYP76M8 in rice oryzalexin biosynthesis. Biochem J 454:209-16 (2013) PMID:23795884 [CYP76M8]
